Isopentadecanoyllipoteichoic acid (n=24), linked, unsubstituted (cpd15752) in ModelSEED biochemistry

formula C117H228O135P24, charge -24, mass 4536.0

Formed in:
- 24 CDPglycerol + Diglucosyl-1,2 diisopentadecanoylglycerol <=> 24 CMP + 24 H+ + Isopentadecanoyllipoteichoic acid (n=24), linked, unsubstituted (rxn10295, EC 2.7.8.12)
Consumed in:
- 0.004866 Palmitoyllipoteichoic acid (n=24), linked, unsubstituted + 0.001122 Myristoyllipoteichoic acid (n=24), linked, unsubstituted + 0.001761 Stearoyllipoteichoic acid (n=24), linked, unsubstituted + 0.003687 Isoheptadecanoyllipoteichoic acid (n=24), linked, unsubstituted + 0.008667 Anteisoheptadecanoyllipoteichoic acid (n=24), linked, unsubstituted + 0.0005365 Isotetradecanoyllipoteichoic acid (n=24), linked, unsubstituted + 0.009356 Isopentadecanoyllipoteichoic acid (n=24), linked, unsubstituted + 0.01585 Anteisopentadecanoyllipoteichoic acid (n=24), linked, unsubstituted + 0.002264 Isohexadecanoyllipoteichoic acid (n=24), linked, unsubstituted + 0.002269 Palmitoyllipoteichoic acid (n=24), linked, glucose substituted + 0.0005201 Myristoyllipoteichoic acid (n=24), linked, glucose substituted + 0.0008257 Stearoyllipoteichoic acid (n=24), linked, glucose substituted + 0.001724 Isoheptadecanoyllipoteichoic acid (n=24), linked, glucose substituted + 0.004053 Anteisoheptadecanoyllipoteichoic acid (n=24), linked, glucose substituted + 0.0002488 Isotetradecanoyllipoteichoic acid (n=24), linked, glucose substituted + 0.00435 Isopentadecanoyllipoteichoic acid (n=24), linked, glucose substituted + 0.00737 Anteisopentadecanoyllipoteichoic acid (n=24), linked, glucose substituted + 0.001056 Isohexadecanoyllipoteichoic acid (n=24), linked, glucose substituted + 0.002032 Palmitoyllipoteichoic acid (n=24), linked, N-acetyl-D-glucosamine + 0.0004655 Myristoyllipoteichoic acid (n=24), linked, N-acetyl-D-glucosamine + 0.0007401 Stearoyllipoteichoic acid (n=24), linked, N-acetyl-D-glucosamine + 0.001545 Isoheptadecanoyllipoteichoic acid (n=24), linked, N-acetyl-D-glucosamine + 0.003631 Anteisoheptadecanoyllipoteichoic acid (n=24), linked, N-acetyl-D-glucosamine + 0.0002227 Isotetradecanoyllipoteichoic acid (n=24), linked, N-acetyl-D-glucosamine + 0.003895 Isopentadecanoyllipoteichoic acid (n=24), linked, N-acetyl-D-glucosamine + 0.006599 Anteisopentadecanoyllipoteichoic acid (n=24), linked, N-acetyl-D-glucosamine + 0.0009457 Isohexadecanoyllipoteichoic acid (n=24), linked, N-acetyl-D-glucosamine + 0.006441 Palmitoyllipoteichoic acid (n=24), linked, D-alanine substituted + 0.00148 Myristoyllipoteichoic acid (n=24), linked, D-alanine substituted + 0.002339 Stearoyllipoteichoic acid (n=24), linked, D-alanine substituted + 0.004889 Isoheptadecanoyllipoteichoic acid (n=24), linked, D-alanine substituted + 0.01149 Anteisoheptadecanoyllipoteichoic acid (n=24), linked, D-alanine substituted + 0.0007078 Isotetradecanoyllipoteichoic acid (n=24), linked, D-alanine substituted + 0.01236 Isopentadecanoyllipoteichoic acid (n=24), linked, D-alanine substituted + 0.02094 Anteisopentadecanoyllipoteichoic acid (n=24), linked, D-alanine substituted + 0.002997 Isohexadecanoyllipoteichoic acid (n=24), linked, D-alanine substituted <=> Lipoteichoic acid content (rxn10200)
- 24 UDP-glucose + Isopentadecanoyllipoteichoic acid (n=24), linked, unsubstituted <=> 24 UDP + 24 H+ + Isopentadecanoyllipoteichoic acid (n=24), linked, glucose substituted (rxn10304, EC 2.4.1.52)
- 24 UDP-N-acetylglucosamine + Isopentadecanoyllipoteichoic acid (n=24), linked, unsubstituted <=> 24 UDP + 24 H+ + Isopentadecanoyllipoteichoic acid (n=24), linked, N-acetyl-D-glucosamine (rxn10313, EC 2.7.8.-)
- 24 ATP + 24 D-Alanine + Isopentadecanoyllipoteichoic acid (n=24), linked, unsubstituted <=> 24 PPi + 24 AMP + 24 H+ + Isopentadecanoyllipoteichoic acid (n=24), linked, D-alanine substituted (rxn10322)
- 5.44e-05 Isoheptadecanoyllipoteichoic acid (n=24), linked, unsubstituted + 5.55e-05 Isotetradecanoyllipoteichoic acid (n=24), linked, unsubstituted + 5.51e-05 Isopentadecanoyllipoteichoic acid (n=24), linked, unsubstituted + 5.48e-05 Isohexadecanoyllipoteichoic acid (n=24), linked, unsubstituted <=> Isobranched, unsubstituted lipoteichoic acid (rxn12472)